Dichlorodiphenyl Dichloroethylene (part 2 of 2)
Salmo salar, Comparative Toxicogenomics Database, MeSH D003633

- [Dichlorodiphenyl Dichloroethylene affects peptide metabolic process] which results in increased abundance of phenylacetylglycine, in Hepatocytes, Cells, Cultured (PMID 29148584)
- Dichlorodiphenyl Dichloroethylene affects phospholipid metabolic process, in Hepatocytes, Cells, Cultured (PMID 29148584)
- Dichlorodiphenyl Dichloroethylene affects polyamine metabolic process, in Hepatocytes, Cells, Cultured (PMID 29148584)
- Dichlorodiphenyl Dichloroethylene affects porphyrin-containing compound metabolic process, in Hepatocytes, Cells, Cultured (PMID 29148584)
- [Dichlorodiphenyl Dichloroethylene affects porphyrin-containing compound metabolic process] which results in decreased abundance of Bilirubin, in Hepatocytes, Cells, Cultured (PMID 29148584)
- Dichlorodiphenyl Dichloroethylene affects pyruvate metabolic process, in Hepatocytes, Cells, Cultured (PMID 29148584)
- Dichlorodiphenyl Dichloroethylene affects regulation of cellular amino acid metabolic process, in Hepatocytes, Cells, Cultured (PMID 29148584)
- [Dichlorodiphenyl Dichloroethylene affects regulation of cellular amino acid metabolic process] which results in decreased abundance of 2-Aminoadipic Acid, in Hepatocytes, Cells, Cultured (PMID 29148584)
- [Dichlorodiphenyl Dichloroethylene affects regulation of cellular amino acid metabolic process] which results in decreased abundance of 2-hydroxybutyric acid, in Hepatocytes, Cells, Cultured (PMID 29148584)
- [Dichlorodiphenyl Dichloroethylene affects regulation of cellular amino acid metabolic process] which results in decreased abundance of 2-hydroxyisobutyric acid, in Hepatocytes, Cells, Cultured (PMID 29148584)
- [Dichlorodiphenyl Dichloroethylene affects regulation of cellular amino acid metabolic process] which results in decreased abundance of 5-imidazolepropionic acid, in Hepatocytes, Cells, Cultured (PMID 29148584)
- [Dichlorodiphenyl Dichloroethylene affects regulation of cellular amino acid metabolic process] which results in decreased abundance of aceglutamide, in Hepatocytes, Cells, Cultured (PMID 29148584)
- [Dichlorodiphenyl Dichloroethylene affects regulation of cellular amino acid metabolic process] which results in decreased abundance of acetyltaurine, in Hepatocytes, Cells, Cultured (PMID 29148584)
- [Dichlorodiphenyl Dichloroethylene affects regulation of cellular amino acid metabolic process] which results in decreased abundance of Argininosuccinic Acid, in Hepatocytes, Cells, Cultured (PMID 29148584)
- [Dichlorodiphenyl Dichloroethylene affects regulation of cellular amino acid metabolic process] which results in decreased abundance of beta-citrylglutamic acid, in Hepatocytes, Cells, Cultured (PMID 29148584)
- [Dichlorodiphenyl Dichloroethylene affects regulation of cellular amino acid metabolic process] which results in decreased abundance of Cystathionine, in Hepatocytes, Cells, Cultured (PMID 29148584)
- [Dichlorodiphenyl Dichloroethylene affects regulation of cellular amino acid metabolic process] which results in decreased abundance of Formiminoglutamic Acid, in Hepatocytes, Cells, Cultured (PMID 29148584)
- [Dichlorodiphenyl Dichloroethylene affects regulation of cellular amino acid metabolic process] which results in decreased abundance of Glutamic Acid, in Hepatocytes, Cells, Cultured (PMID 29148584)
- [Dichlorodiphenyl Dichloroethylene affects regulation of cellular amino acid metabolic process] which results in decreased abundance of Glutamine, in Hepatocytes, Cells, Cultured (PMID 29148584)
- [Dichlorodiphenyl Dichloroethylene affects regulation of cellular amino acid metabolic process] which results in decreased abundance of Histidine, in Hepatocytes, Cells, Cultured (PMID 29148584)
- [Dichlorodiphenyl Dichloroethylene affects regulation of cellular amino acid metabolic process] which results in decreased abundance of hydantoin-5-propionic acid, in Hepatocytes, Cells, Cultured (PMID 29148584)
- [Dichlorodiphenyl Dichloroethylene affects regulation of cellular amino acid metabolic process] which results in decreased abundance of hypotaurine, in Hepatocytes, Cells, Cultured (PMID 29148584)
- [Dichlorodiphenyl Dichloroethylene affects regulation of cellular amino acid metabolic process] which results in decreased abundance of N-acetylasparagine, in Hepatocytes, Cells, Cultured (PMID 29148584)
- [Dichlorodiphenyl Dichloroethylene affects regulation of cellular amino acid metabolic process] which results in decreased abundance of N-acetyl-L-arginine, in Hepatocytes, Cells, Cultured (PMID 29148584)
- [Dichlorodiphenyl Dichloroethylene affects regulation of cellular amino acid metabolic process] which results in decreased abundance of N-acetylthreonine, in Hepatocytes, Cells, Cultured (PMID 29148584)
- [Dichlorodiphenyl Dichloroethylene affects regulation of cellular amino acid metabolic process] which results in decreased abundance of Ornithine, in Hepatocytes, Cells, Cultured (PMID 29148584)
- [Dichlorodiphenyl Dichloroethylene affects regulation of cellular amino acid metabolic process] which results in decreased abundance of Phosphoserine, in Hepatocytes, Cells, Cultured (PMID 29148584)
- [Dichlorodiphenyl Dichloroethylene affects regulation of cellular amino acid metabolic process] which results in decreased abundance of Taurine, in Hepatocytes, Cells, Cultured (PMID 29148584)
- [Dichlorodiphenyl Dichloroethylene affects regulation of cellular amino acid metabolic process] which results in increased abundance of 2-carboxyethyl gamma-aminobutyric acid, in Hepatocytes, Cells, Cultured (PMID 29148584)
- [Dichlorodiphenyl Dichloroethylene affects regulation of cellular amino acid metabolic process] which results in increased abundance of 3-methylbutyrylcarnitine, in Hepatocytes, Cells, Cultured (PMID 29148584)
- [Dichlorodiphenyl Dichloroethylene affects regulation of cellular amino acid metabolic process] which results in increased abundance of 4-hydroxyphenylpyruvic acid, in Hepatocytes, Cells, Cultured (PMID 29148584)
- [Dichlorodiphenyl Dichloroethylene affects regulation of cellular amino acid metabolic process] which results in increased abundance of Betaine, in Hepatocytes, Cells, Cultured (PMID 29148584)
- [Dichlorodiphenyl Dichloroethylene affects regulation of cellular amino acid metabolic process] which results in increased abundance of Citrulline, in Hepatocytes, Cells, Cultured (PMID 29148584)
- [Dichlorodiphenyl Dichloroethylene affects regulation of cellular amino acid metabolic process] which results in increased abundance of Creatinine, in Hepatocytes, Cells, Cultured (PMID 29148584)
- [Dichlorodiphenyl Dichloroethylene affects regulation of cellular amino acid metabolic process] which results in increased abundance of Cysteine, in Hepatocytes, Cells, Cultured (PMID 29148584)
- [Dichlorodiphenyl Dichloroethylene affects regulation of cellular amino acid metabolic process] which results in increased abundance of dimethylglycine, in Hepatocytes, Cells, Cultured (PMID 29148584)
- [Dichlorodiphenyl Dichloroethylene affects regulation of cellular amino acid metabolic process] which results in increased abundance of Glutathione Disulfide, in Hepatocytes, Cells, Cultured (PMID 29148584)
- [Dichlorodiphenyl Dichloroethylene affects regulation of cellular amino acid metabolic process] which results in increased abundance of Glycine, in Hepatocytes, Cells, Cultured (PMID 29148584)
- [Dichlorodiphenyl Dichloroethylene affects regulation of cellular amino acid metabolic process] which results in increased abundance of isobutyryl-1-carnitine, in Hepatocytes, Cells, Cultured (PMID 29148584)
- [Dichlorodiphenyl Dichloroethylene affects regulation of cellular amino acid metabolic process] which results in increased abundance of Isoleucine, in Hepatocytes, Cells, Cultured (PMID 29148584)
- [Dichlorodiphenyl Dichloroethylene affects regulation of cellular amino acid metabolic process] which results in increased abundance of Methionine, in Hepatocytes, Cells, Cultured (PMID 29148584)
- [Dichlorodiphenyl Dichloroethylene affects regulation of cellular amino acid metabolic process] which results in increased abundance of methionine sulfoxide, in Hepatocytes, Cells, Cultured (PMID 29148584)
- [Dichlorodiphenyl Dichloroethylene affects regulation of cellular amino acid metabolic process] which results in increased abundance of monomethyl succinate, in Hepatocytes, Cells, Cultured (PMID 29148584)
- [Dichlorodiphenyl Dichloroethylene affects regulation of cellular amino acid metabolic process] which results in increased abundance of N-acetylhistidine, in Hepatocytes, Cells, Cultured (PMID 29148584)
- [Dichlorodiphenyl Dichloroethylene affects regulation of cellular amino acid metabolic process] which results in increased abundance of N-acetylputrescine, in Hepatocytes, Cells, Cultured (PMID 29148584)
- [Dichlorodiphenyl Dichloroethylene affects regulation of cellular amino acid metabolic process] which results in increased abundance of Proline, in Hepatocytes, Cells, Cultured (PMID 29148584)
- [Dichlorodiphenyl Dichloroethylene affects regulation of cellular amino acid metabolic process] which results in increased abundance of S-Adenosylhomocysteine, in Hepatocytes, Cells, Cultured (PMID 29148584)
- [Dichlorodiphenyl Dichloroethylene affects regulation of cellular amino acid metabolic process] which results in increased abundance of Tryptophan, in Hepatocytes, Cells, Cultured (PMID 29148584)
- [Dichlorodiphenyl Dichloroethylene affects regulation of cellular amino acid metabolic process] which results in increased abundance of Valine, in Hepatocytes, Cells, Cultured (PMID 29148584)
- Dichlorodiphenyl Dichloroethylene affects regulation of nucleotide metabolic process, in Hepatocytes, Cells, Cultured (PMID 29148584)
- [Dichlorodiphenyl Dichloroethylene affects regulation of nucleotide metabolic process] which results in decreased abundance of allantoic acid, in Hepatocytes, Cells, Cultured (PMID 29148584)
- [Dichlorodiphenyl Dichloroethylene affects regulation of nucleotide metabolic process] which results in decreased abundance of beta-Alanine, in Hepatocytes, Cells, Cultured (PMID 29148584)
- [Dichlorodiphenyl Dichloroethylene affects regulation of nucleotide metabolic process] which results in decreased abundance of Uracil, in Hepatocytes, Cells, Cultured (PMID 29148584)
- [Dichlorodiphenyl Dichloroethylene affects regulation of nucleotide metabolic process] which results in decreased abundance of Uridine, in Hepatocytes, Cells, Cultured (PMID 29148584)
- [Dichlorodiphenyl Dichloroethylene affects regulation of nucleotide metabolic process] which results in decreased abundance of Uridine Monophosphate, in Hepatocytes, Cells, Cultured (PMID 29148584)
- [Dichlorodiphenyl Dichloroethylene affects regulation of nucleotide metabolic process] which results in increased abundance of Adenine, in Hepatocytes, Cells, Cultured (PMID 29148584)
- [Dichlorodiphenyl Dichloroethylene affects regulation of nucleotide metabolic process] which results in increased abundance of adenosine 3'-phosphate-5'-phosphate, in Hepatocytes, Cells, Cultured (PMID 29148584)
- [Dichlorodiphenyl Dichloroethylene affects regulation of nucleotide metabolic process] which results in increased abundance of Cytidine, in Hepatocytes, Cells, Cultured (PMID 29148584)
- [Dichlorodiphenyl Dichloroethylene affects regulation of nucleotide metabolic process] which results in increased abundance of Cytidine Monophosphate, in Hepatocytes, Cells, Cultured (PMID 29148584)
- [Dichlorodiphenyl Dichloroethylene affects regulation of nucleotide metabolic process] which results in increased abundance of Cytosine, in Hepatocytes, Cells, Cultured (PMID 29148584)
- [Dichlorodiphenyl Dichloroethylene affects regulation of nucleotide metabolic process] which results in increased abundance of Guanine, in Hepatocytes, Cells, Cultured (PMID 29148584)
- Dichlorodiphenyl Dichloroethylene affects riboflavin metabolic process, in Hepatocytes, Cells, Cultured (PMID 29148584)
- [Dichlorodiphenyl Dichloroethylene affects riboflavin metabolic process] which results in increased abundance of Flavin-Adenine Dinucleotide, in Hepatocytes, Cells, Cultured (PMID 29148584)
- [Dichlorodiphenyl Dichloroethylene affects riboflavin metabolic process] which results in increased abundance of Flavin Mononucleotide, in Hepatocytes, Cells, Cultured (PMID 29148584)
- [Dichlorodiphenyl Dichloroethylene affects riboflavin metabolic process] which results in increased abundance of Riboflavin, in Hepatocytes, Cells, Cultured (PMID 29148584)
- Dichlorodiphenyl Dichloroethylene affects S-adenosylmethionine metabolic process, in Hepatocytes, Cells, Cultured (PMID 29148584)
- Dichlorodiphenyl Dichloroethylene affects taurine metabolic process, in Hepatocytes, Cells, Cultured (PMID 29148584)
- Dichlorodiphenyl Dichloroethylene affects threonine metabolic process, in Hepatocytes, Cells, Cultured (PMID 29148584)
- Dichlorodiphenyl Dichloroethylene affects tricarboxylic acid cycle, in Hepatocytes, Cells, Cultured (PMID 29148584)
- [Dichlorodiphenyl Dichloroethylene affects tricarboxylic acid cycle] which results in decreased abundance of fumaric acid, in Hepatocytes, Cells, Cultured (PMID 29148584)
- [Dichlorodiphenyl Dichloroethylene affects tricarboxylic acid cycle] which results in decreased abundance of malic acid, in Hepatocytes, Cells, Cultured (PMID 29148584)
- [Dichlorodiphenyl Dichloroethylene affects tricarboxylic acid cycle] which results in increased abundance of 2-methylcitric acid, in Hepatocytes, Cells, Cultured (PMID 29148584)
- [Dichlorodiphenyl Dichloroethylene affects tricarboxylic acid cycle] which results in increased abundance of homocitric acid, in Hepatocytes, Cells, Cultured (PMID 29148584)
- Dichlorodiphenyl Dichloroethylene affects tryptophan metabolic process, in Hepatocytes, Cells, Cultured (PMID 29148584)
- Dichlorodiphenyl Dichloroethylene affects tyrosine metabolic process, in Hepatocytes, Cells, Cultured (PMID 29148584)
- Dichlorodiphenyl Dichloroethylene affects valine metabolic process, in Hepatocytes, Cells, Cultured (PMID 29148584)
- Dichlorodiphenyl Dichloroethylene affects vitamin A metabolic process, in Hepatocytes, Cells, Cultured (PMID 29148584)
- [Dichlorodiphenyl Dichloroethylene affects vitamin A metabolic process] which results in decreased abundance of Vitamin A, in Hepatocytes, Cells, Cultured (PMID 29148584)
- Dichlorodiphenyl Dichloroethylene affects vitamin B6 metabolic process, in Hepatocytes, Cells, Cultured (PMID 29148584)
- [Dichlorodiphenyl Dichloroethylene affects vitamin B6 metabolic process] which results in increased abundance of Pyridoxal, in Hepatocytes, Cells, Cultured (PMID 29148584)
- [Dichlorodiphenyl Dichloroethylene affects vitamin B6 metabolic process] which results in increased abundance of Pyridoxamine, in Hepatocytes, Cells, Cultured (PMID 29148584)
- [Dichlorodiphenyl Dichloroethylene affects vitamin B6 metabolic process] which results in increased abundance of pyridoxamine phosphate, in Hepatocytes, Cells, Cultured (PMID 29148584)
- Dichlorodiphenyl Dichloroethylene affects vitamin E metabolic process, in Hepatocytes, Cells, Cultured (PMID 29148584)
- [Dichlorodiphenyl Dichloroethylene affects vitamin E metabolic process] which results in increased abundance of alpha-Tocopherol, in Hepatocytes, Cells, Cultured (PMID 29148584)
- [Dichlorodiphenyl Dichloroethylene affects vitamin E metabolic process] which results in increased abundance of beta-Tocopherol, in Hepatocytes, Cells, Cultured (PMID 29148584)
- [Dichlorodiphenyl Dichloroethylene affects vitamin E metabolic process] which results in increased abundance of gamma-Tocopherol, in Hepatocytes, Cells, Cultured (PMID 29148584)
- Dichlorodiphenyl Dichloroethylene affects xenobiotic metabolic process, in Hepatocytes, Cells, Cultured (PMID 29148584)
- [Dichlorodiphenyl Dichloroethylene affects xenobiotic metabolic process] which results in decreased abundance of Ergothioneine, in Hepatocytes, Cells, Cultured (PMID 29148584)
- [Dichlorodiphenyl Dichloroethylene affects xenobiotic metabolic process] which results in increased abundance of 4-cresol sulfate, in Hepatocytes, Cells, Cultured (PMID 29148584)
- [Dichlorodiphenyl Dichloroethylene affects xenobiotic metabolic process] which results in increased abundance of Erythritol, in Hepatocytes, Cells, Cultured (PMID 29148584)
- [Dichlorodiphenyl Dichloroethylene affects xenobiotic metabolic process] which results in increased abundance of hippuric acid, in Hepatocytes, Cells, Cultured (PMID 29148584)
- [Dichlorodiphenyl Dichloroethylene affects xenobiotic metabolic process] which results in increased abundance of Penicillin G, in Hepatocytes, Cells, Cultured (PMID 29148584)
